ArsR regulon
Corynebacterium jeikeium K411, RegPrecise 3

Biological process: Arsenic resistance
Effector: Arsenite; Arsenate
Regulator family: ArsR
Regulator locus tag: jk2006
Regulog: ArsR - Corynebacteriaceae
Regulator type: Transcription factor
Regulation mode: repressor
Size: 3 genes in 2 operons
Method: comparative genomics reconstruction; positions are relative to the first gene's start codon

Regulated operons:
Operon arsR
  Sites: ATATTGATGCCTGTCAATAT at -59 (score 6.4); ATATTGATATCTGTCAATAT at -32 (score 6.3)
  arsR (jk2006): Arsenic resistance transcriptional regulator ArsR, ArsR family
Operon arsB-arsC
  Sites: ATATTGACAGATATCAATAT at -94 (score 6.3); ATATTGACAGGCATCAATAT at -67 (score 6.4)
  arsB (jk2005): Arsenite efflux membrane protein
  arsC (jk2004): Arsenate reductase (EC 1.20.4.1)
